MIBiG BGC0003106: LANII-419

Organism:  Clostridium   botulinum H04402 065 (NCBI taxon 941968)
Biosynthetic class: ribosomal, RiPP (RiPP type Lanthipeptide)
Locus: FR773526.1, positions 1-18669. Evidence linking the locus to the compound: Heterologous expression [doi:10.1002/bip.22326]; Correlation of genomic and metabolomic data [doi:10.1002/bip.22326]
Annotation: completeness complete, quality low, entry retired (validation failed).

Compounds
- LANII-419: bioactivity: antibacterial; structure evidence: Mass spectrometry [doi:10.1038/s41564-023-01524-6]

References: doi:10.1002/bip.22326, doi:10.1038/s41564-023-01524-6